Organism: Helicobacter pylori (strain Shi470)

Sub-pathway: L-isoleucine from 2-oxobutanoate
Step 2 of 4: Ketol-acid reductoisomerase (NADP(+)), gene ilvC (HPSH_01715), UniProt B2USG1, EC 1.1.1.86
  (2R)-2,3-dihydroxy-3-methylbutanoate + NADP(+) = (2S)-2-acetolactate + NADPH + H(+) [RHEA:22068]
  (2R,3R)-2,3-dihydroxy-3-methylpentanoate + NADP(+) = (S)-2-ethyl-2-hydroxy-3-oxobutanoate + NADPH + H(+) [RHEA:13493]
  Cofactors: Mg(2+)
  Function: Involved in the biosynthesis of branched-chain amino acids (BCAA). Catalyzes an alkyl-migration followed by a ketol-acid reduction of (S)-2-acetolactate (S2AL) to yield (R)-2,3-dihydroxy-isovalerate. In the isomerase reaction, S2AL is rearranged via a Mg-dependent methyl migration to produce 3-hydroxy-3-methyl-2-ketobutyrate (HMKB). In the reductase reaction, this 2-ketoacid undergoes a metal-dependent reduction by NADPH to yield (R)-2,3-dihydroxy-isovalerate.
  Evidence for the pathway: by sequence model

Pathway: L-isoleucine biosynthesis (amino-acid biosynthesis) in Helicobacter pylori (strain Shi470).
